A drug

[Properties]
* Formula: C6512H10000N1732O2044S40
* Exact mass: 146448.0628
* Mol weight: 146538.12
* Type: Peptide Monoclonal antibody
* Sequence: (Heavy chain) EVQLVESGGG LVQPGGSLRL SCAVSGYSIT SGYSWNWVRQ APGKGLEWVS VITYAGSTNY ADSVKGRFTI SRDDSKNTFY LQMNSLRAED TAVYYCARGT HYFGHWHFAV WGQGTLVTVS SASTKGPSVF PLAPSSKSTS GGTAALGCLV KDYFPEPVTV SWNSGALTSG VHTFPAVLQS SGLYSLSSVV TVPSSSLGTQ TYICNVNHKP SNTKVDKKVE PKSCDKTHTC PPCPAPELLG GPSVFLFPPK PKDTLYITRE PEVTCVVVDV SHEDPEVKFN WYVDGVEVHN AKTKPREEQY NSTYRVVSVL TVLHQDWLNG KEYKCKVSNK ALPAPIEKTI SKAKGQPREP QVYTLPPSRE EMTKNQVSLT CLVKGFYPSD IAVEWESNGQ PENNYKTTPP VLDSDGSFFL YSKLTVDKSR WQQGNVFSCS VMHEALHNHY TQKSLSLSPG K (Light chain) DIQLTQSPSS LSASVGDRVT ITCRASQSVG DEADSYMNWY QQKPGKAPKL LIYAASYLQS GVPSRFSGSG SGTDFTLTIS SLQPEDFATY YCQQSHEDPY TFGQGTKLEI KRTVAAPSVF IFPPSDEQLK SGTASVVCLL NNFYPREAKV QWKVDNALQS GNSQESVTEQ DSKDSTYSLS STLTLSKADY EKHKVYACEV THQGLSSPVT KSFNRGEC (Disulfide bridge: H22-H96, H148-H204, H224-L218, H230-H'230, H233-H'233, H265-H325, H371-H429, H'22-H'96, H'148-H'204, H'224-L'218, H'265-H'325, H'371-H'429, L23-L92, L138-L198, L'23-L'92, L'138-L'198)

[Efficacy]
* Anti-inflammatory

[Targets]
* MS4A2 (FCER1B, IGHER)

[Pathways of the targets]
* Sphingolipid signaling pathway (hsa04071)
* Phospholipase D signaling pathway (hsa04072)
* Fc epsilon RI signaling pathway (hsa04664)

The drug described above: Ozureprubart (USAN/INN)
KEGG drug D13316

[Classification]
* Target-based classification of drugs > Transporters > Other transporters > Pores and channels (TC:1) > MS4A2 (FCER1B, IGHER)

[Comment]
* Treatment of allergic asthma, food allergies, chronic spontaneous urticaria, and other allergic inflammatory diseases

[Cross-references]
* CAS: 2823332-50-7
* PubChem: 528403389
